A compound

Properties:
* Formula: C7H10N2O4R2

Reactions:
* S-Adenosyl-L-methionine + Protein glutamate <=> S-Adenosyl-L-homocysteine + this compound (R02623, EC 2.1.1.80)
* this compound + H2O <=> Protein glutamate + Methanol (R02624, EC 3.1.1.61)

This compound is Protein glutamate methyl ester.
KEGG compound C04142
Also called: Protein L-glutamate methyl ester; Protein L-glutamate O5-methyl ester

Comment:
* Generic compound in reaction hierarchy

Cross-references:
* PubChem: 6827
* ChEBI: 8568
